Target: hsa-miR-95-3p
Organism: Homo sapiens
Identifier: MIMAT0000094

Regulation collected from pathway and interaction resources:
1. NR3C2 (Mineralocorticoid receptor) induces transcription of hsa-miR-95-3p [TransmiR; PMID 26082033]